# guanilyn
Organism: Homo sapiens
Source: OmniPath, functional category of intercellular communication
Parent category: receptor

Members (1):
1. GUCY2C